crufomate
Electrophorus electricus, Comparative Toxicogenomics Database, MeSH C073267

Crufomate results in decreased activity of protein:
- ACHE (PMID 7059283)
